ITGB1+ITGA8
Organism: Homo sapiens

Ligands in cell-cell communication lists:
1. FN1 (Fibronectin): listed by CellPhoneDB v5, ICELLNET v2; Adhesion by Fibronectin; adhesion-adhesion; ECM interaction: FN1; PMID 33731188
2. SPP1 (Osteopontin): listed by ICELLNET v2; Cell adhesion; PMID 9614184
3. TNC (Tenascin): listed by CellPhoneDB v5; Adhesion by tenascin; ligand-receptor